sulforaphane
Sus scrofa, Comparative Toxicogenomics Database, MeSH C016766

Sulforaphane results in increased expression of protein:
- ND1, NRF1, TFAM (PMID 27993529)
- HMOX1, NQO1 (PMID 28710020)

Sulforaphane results in increased activity of protein:
- GCLC, NQO1 (PMID 20732396)
- NFE2L2 (PMID 18547363)

Sulforaphane results in increased expression of mRNA:
- GCLC, GSTA1 (PMID 18547363)
- NFE2L2 (PMID 28710020)

Sulforaphane results in decreased expression of protein:
- FIS1 (PMID 27993529)

Sulforaphane affects the localization of protein:
- NFE2L2 (PMID 18547363)

Interactions in context:
- sulforaphane inhibits the reaction [3,4,3',4'-tetrachlorobiphenyl results in increased expression of CCL2 mRNA] (PMID 21130106)
- Buthionine Sulfoximine inhibits the reaction [sulforaphane inhibits the reaction [Cisplatin results in decreased activity of GCLC protein]] (PMID 20732396)
- ochratoxin A inhibits the reaction [sulforaphane results in increased expression of GCLC mRNA] (PMID 18547363)
- sulforaphane inhibits the reaction [Cisplatin results in decreased activity of GCLC protein] (PMID 20732396)
- ochratoxin A inhibits the reaction [sulforaphane results in increased expression of GSTA1 mRNA] (PMID 18547363)
- NFE2L2 protein affects the reaction [sulforaphane results in increased expression of HMOX1 protein] (PMID 28710020)
- NFE2L2 protein affects the reaction [sulforaphane results in increased expression of NQO1 protein] (PMID 28710020)
- ochratoxin A inhibits the reaction [sulforaphane affects the localization of NFE2L2 protein] (PMID 18547363)
- ochratoxin A inhibits the reaction [sulforaphane results in increased activity of NFE2L2 protein] (PMID 18547363)
- ochratoxin A inhibits the reaction [sulforaphane results in increased expression of NFE2L2 mRNA] (PMID 28710020)
- sulforaphane results in increased expression of and results in increased activity of NFE2L2 protein (PMID 21130106)
- Dicumarol inhibits the reaction [sulforaphane inhibits the reaction [Cisplatin results in decreased activity of NQO1 protein]] (PMID 20732396)
- sulforaphane inhibits the reaction [Cisplatin results in decreased activity of NQO1 protein] (PMID 20732396)
- sulforaphane inhibits the reaction [ochratoxin A results in increased expression of TGFB1 mRNA] (PMID 28710020)

Effects on cell and tissue processes:
- sulforaphane inhibits the reaction [Aldosterone results in increased cellular response to DNA damage stimulus], in Kidney Tubules, Proximal, Cell Line (PMID 24512358)
- sulforaphane results in increased mitochondrion organization, in Kidney, Epithelial Cells, Cell Line (PMID 27993529)
